Reaction: adenosylcob(III)inamide phosphate (MNXM1104880) + ADP (MNXM40333) + phosphate (MNXM9) = Adenosylcobyric-acid (MNXM148036) + (R)-1-aminopropan-2-yl phosphate (MNXM1697) + ATP (MNXM3)
Not balanced or not checked.
Compounds:
- adenosylcob(III)inamide phosphate (MNXM1104880; chebi:58502), C58H83CoN16O14P, charge -1, SMILES CC1=C2N3[C@H]([C@H](CC(N)=O)[C@@]2(C)CCC(=O)NC[C@@H](C)OP(=O)([O-])[O-])[C@]2(C)[N+]4=C(C(C)=C5[N+]6=C(C=C7[N+](=C1[C@@H](CCC(N)=O)C7(C)C)[Co-2]364C[C@H]1O[C@@H](N3C=NC4=C3N=CN=C4N)[C@H](O)[C@@H]1O)[C@@H](CCC(N)=O)[C@]5(C)CC(N)=O)[C@@H](CCC(N)=O)[C@]2(C)CC(N)=O
- ADP (MNXM40333; chebi:456216), C10H12N5O10P2, charge -3, SMILES NC1=NC=NC2=C1N=CN2[C@@H]1O[C@H](COP(=O)([O-])OP(=O)([O-])[O-])[C@@H](O)[C@H]1O
- phosphate (MNXM9; chebi:43474), HO4P, charge -2, SMILES [H]OP(=O)([O-])[O-]
- Adenosylcobyric-acid (MNXM148036; biggM:adcobn)
- (R)-1-aminopropan-2-yl phosphate (MNXM1697; chebi:58563), C3H9NO4P, charge -1, SMILES C[C@H](C[NH3+])OP(=O)([O-])[O-]
- ATP (MNXM3; chebi:30616), C10H12N5O13P3, charge -4, SMILES NC1=NC=NC2=C1N=CN2[C@@H]1O[C@H](COP(=O)([O-])OP(=O)([O-])OP(=O)([O-])[O-])[C@@H](O)[C@H]1O

The same reaction in each source database:
- BiGG: Adenosyl cobinamide phosphate + ADP C10H12N5O10P2 + H+ + Phosphate = ATP C10H12N5O13P3 + D-1-Aminopropan-2-ol O-phosphate + Adenosylcobyric-acid

Names: Adenosyl cobinamide phosphate synthase

Source identifiers: BiGG ADOCBIPS
MetaNetX MNXR95466
